One subsystem of iAM_Pk459, a genome-scale metabolic model of Plasmodium knowlesi strain H: 1 reaction and 2 genes.
The model file names no subsystems; reactions are grouped by the subsystem or pathway that their identifiers have in BiGG, VMH, KEGG or MetaCyc, so a group may be only a fragment of its pathway.

1. Glutamate dehydrogenase [NAD(P)+], EC 1.4.1.13, 1.4.1.3, 1.4.1.4
   L-Glutamate + H2O + NADP+ <=> 2-Oxoglutarate + H+ + NADPH + Ammonium  (chloroplast)
   Genes: PKNH_1328000 or PKNH_1341600
   Rhea 11613, 11614; KEGG R00248; MetaNetX MNXR100086

Genes: PKNH_1328000, PKNH_1341600

Subsystem: Glutamate metabolism;Nitrogen metabolism;Arginine and proline metabolism